# BMP-binding endothelial regulator protein
KEGG ortholog K24517
Symbol: BMPER

## Diseases
Diaphanospondylodysostosis (H01844)

## Functional classification
KEGG Orthology (KO) > Brite Hierarchies > Protein families: signaling and cellular processes > Domain-containing proteins not elsewhere classified
Domain-containing proteins not elsewhere classified > Von Willebrand domain-containing proteins > VWC domain-containing proteins

## Genes in model organisms
Homo sapiens (human): BMPER
Mus musculus (house mouse): Bmper
Drosophila melanogaster (fruit fly): cv-2
Rattus norvegicus (rat): Bmper
Danio rerio (zebrafish): bmper

## References
Binnerts ME et al. Human Crossveinless-2 is a novel inhibitor of bone morphogenetic proteins. Biochem Biophys Res Commun 315:272-80 (2004) PMID:14766204
